Reaction: 2 Ferrocytochrome (MNXM5750) [side 1] + H2O2 (MNXM732620) [side 2] = 2 Ferricytochrome c (MNXM731967) [side 1] + 2 H2O (WATER) [side 2]
Not balanced or not checked. Transport between compartments.
Compounds:
- Ferrocytochrome (MNXM5750; hmdb:HMDB0012947), C33H32FeN4O4, charge 2, SMILES C=CC1=C2C=C3C(C)=C(C)C4=[N+]3[Fe]35N6C(=C4)C(C)=C(CCC(=O)O)C6=CC4=[N+]3C(=CC(=C1C)N25)C(C)=C4CCC(=O)O
- H2O2 (MNXM732620; chebi:16240), H2O2, charge 0, SMILES [H]OO[H]
- Ferricytochrome c (MNXM731967; biggM:ficytc)
- H2O (WATER; mnx:WATER), H2O, charge 0, SMILES [H]O[H]

The same reaction in each source database:
- BiGG: 2 H2O H2O [periplasm] + 2 Ferricytochrome c C42H52FeN8O6S2 [cytosol] = Hydrogen peroxide [periplasm] + 2 Ferrocytochrome c C42H53FeN8O6S2 [cytosol]

Names: Cytochrome c peroxidase

Source identifiers: BiGG CCPpp
MetaNetX MNXR155065
